Pathway figure: Membrane type-MMPs regulate vascular cell signaling in cancer
Paper: MT-MMPS as Regulators of Vessel Stability Associated with Angiogenesis. Nor Eddine Sounni, et al. Front Pharmacol. 2011;2:111. PMC3108474, F2
Possible Homo sapiens genes, matched automatically to the figure's text: SRC, PDGFRB, PDGFB, HBEGF, MTOR, TIMP2, MMP2, MMP9

Caption: Membrane type-MMPs regulate vascular cell signaling in cancer. MT1-MMP regulates cell migration through both ECM proteolysis and non-proteolytic-dependent TIMP-2 activation of ERK1/2 pathway. MT1-MMP regulates VEGF gene expression through Src, Akt, and mTOR activation and stimulates tumor angiogenesis. In addition, it induces RANKL shedding and signaling through Src leading to cell migration. MT1-MMP cooperates with platelet derived S1P to induce signaling through G protein-coupled-receptors (GPCRs) and regulates endothelial cell migration and tubulogenesis. MT1-MMP regulates TGFβ bioavailability and its signaling through ALK5 leading to vessel maturation. Shedding of Tie-2 or degradation of decorin by MT1-MMP stimulates angiogenesis, but shedding of endoglin from endothelial cell surface inhibits angiogenesis. ProTGFβ can also be activated by MMP2 and MMP9. MT1-MMP activates PDGFRβ signaling and regulates pericyte migration and vessel maturation. MT4-MMP a metastatic MMP, is highly expressed by cancer cells and induces tumor vessel destabilization through pericyte detachment.
